A human gene variant entry

[Variations]
- mutations; OmimVar: 602345

[Networks]
- Spinocerebellar ataxia (nt06462)
- Pathways of neurodegeneration (nt06466)
- Calcium signaling (nt06528)

[Diseases]
- Spinocerebellar ataxia (SCA) (H00063)

The variant described above: TRPC3 mutation
KEGG variant 7222v1, Homo sapiens
Type: Gain of function
Gene: TRPC3  short transient receptor potential channel 3 isoform a

[References]
- Fogel BL et al. Do mutations in the murine ataxia gene TRPC3 cause cerebellar ataxia in humans? Mov Disord 30:284-6 (2015) doi:10.1002/mds.26096
